Oxidized-NrdH-Proteins (cpd27745) in ModelSEED biochemistry

formula C10H14N5O4R4S2, charge 1; SMILES *NC(=O)C1CSSCC([NH2+]*)C(=O)NC(*)C(=O)NC(*)C(=O)N1

Synonyms: an oxidized NrdH glutaredoxin-like protein

MetaCyc Oxidized-NrdH-Proteins

Formed in:
- H2O + dCDP + Reduced-NrdH-Proteins <=> 4 H+ + CDP + Oxidized-NrdH-Proteins (rxn20782, EC 1.17.4.-)
- UDP + Reduced-NrdH-Proteins <=> H2O + dUDP + Oxidized-NrdH-Proteins (rxn26470, EC 1.17.4.-)
- ADP + Reduced-NrdH-Proteins <=> H2O + dADP + Oxidized-NrdH-Proteins (rxn26475, EC 1.17.4.-, 1.17.4.1)
- GDP + Reduced-NrdH-Proteins <=> H2O + dGDP + Oxidized-NrdH-Proteins (rxn26476, EC 1.17.4.-)
Consumed in:
- H2O + dCDP + Oxidized-NrdH-Proteins <=> CDP + Reduced-NrdH-Proteins (rxn48388)